COG5: pathway-derived functional interactions
Reactome functional interaction network. Organism: Homo sapiens.

COG5 is acted on by [activation] RAB33B, RAB43.
COG5 is functionally linked, without direction, to [same complex, shared input] ANK1, ANK2, ANK3, ARCN1, ARFRP1, ARL1, BET1, BET1L, CD55, CD59, COPA, COPB1, COPB2, COPE, COPG1, COPG2, COPZ1, COPZ2, CUX1, FOLR1, GCC1, GCC2, GOLGA1, GOLGA2, GOLGA4, GOLGA5, GOLGB1, GOLIM4, GORASP1, GOSR1, GOSR2, INS, KDELR1, RAB1B, RAB30, RAB36, RAB39A, RAB41, RAB6A, RGP1, RIC1, SNAP29, SPTA1, SPTAN1, SPTB, SPTBN1, SPTBN2, SPTBN4, SPTBN5, STX16, STX5, STX6, SYS1, TMED10, TMED2, TMED3, TMED7, TMED9, TMEM115, TMF1, USO1, VAMP4, VPS45, VPS51, VPS52, VPS53, VPS54, VTI1A, YKT6.
COG5 is functionally linked, without direction, to [same complex] COG1, COG2, COG3, COG4, COG6, COG7, COG8.
COG5 is functionally linked, without direction, to [shared input] ACTR10, ACTR1A, CAPZA1, CAPZA2, CAPZA3, CAPZB, DCTN1, DCTN2, DCTN3, DCTN4, DCTN5, DCTN6, DYNC1H1, DYNC1I1, DYNC1I2, DYNC1LI1, DYNC1LI2, DYNLL1, DYNLL2.